Curated chemical-gene interactions, Comparative Toxicogenomics Database
Organism: Homo sapiens

The compound results in increased expression of protein:
- FSHB (PMID 14752856)
- LHB (PMID 17965791)

The compound results in decreased expression of protein:
- AMH (PMID 17726078)

The compound affects the expression of protein:
- LHB (PMID 14752856)

Interactions in context:
- [the compound co-treated with ABVD protocol] affects the expression of FSHB protein (PMID 14752856)

Compound: MOPP protocol (MeSH C014553)
